Cilium organization enabled by zcrb1 Drer
Organism: Danio rerio
Type: Gene Ontology causal activity model
Gene products: zcrb1

Activities:
1. activity of zcrb1 [mutant phenotype: PMID 42203510]
   is causally upstream of or within regulation of Wnt signaling pathway [mutant phenotype: PMID 42203510]

2. activity of zcrb1 [mutant phenotype: PMID 42203510]
   is causally upstream of or within cilium organization [mutant phenotype: PMID 42203510]